GUSBP13 (Homo sapiens): relations recorded in Comparative Toxicogenomics Database

GUSBP13 is affected by acrylamide [PMID 32763439].